Text mining of the figure suggests these Homo sapiens genes: CD36, AKT1, AKT2, MAPK8, MAPK9, AKT3, MYBBP1A, EIF2AK2, PKNOX1, IRS1, MAPK10

Caption: Short- and long-term action of ceramides on insulin signaling in muscle cells. Ceramides inhibit the insulin signaling pathway in muscle cells by targeting in a time-dependent manner two important actors, Akt and IRS1. Ceramides rapidly activate either PP2A or PKCζ to inactivate Akt. In the long-term, ceramides induce PKR/JNK and/or Prep1–p160 axes to target IRS1. IRS1: Insulin receptor substrate 1; JNK: c-Jun NH2-terminal kinase; PI3K: Phosphoinositide-3-kinase; PKCζ: Protein kinase C ζ; PKR: Double stranded ARN-activated protein kinase; PP2A: Protein phosphatase 2A. Prep1: Pbx regulating protein 1. Dotted arrows: indirect action; Solid arrows: direct action. P: phosphorylation.
Paper: Sphingolipid Metabolism: New Insight into Ceramide-Induced Lipotoxicity in Muscle Cells. Cécile L. Bandet, et al. Int J Mol Sci. 2019 Feb;20(3):479. PMC6387241, F2
Pathway figure: Short- and long-term action of ceramides on insulin signaling in muscle cells
